Pathway: coenzyme A biosynthesis
Organism: Leptospira borgpetersenii serovar Hardjo-bovis (strain L550)

Class: Cofactor biosynthesis

Sub-pathway: CoA from (R)-pantothenate
Step 1 of 5: Type III pantothenate kinase, gene coaX (LBL_2588), UniProt Q04Y97, EC 2.7.1.33
  (R)-pantothenate + ATP = (R)-4'-phosphopantothenate + ADP + H(+) [RHEA:16373]
  Cofactors: NH4(+), K(+)
  Location: Cytoplasm
  Function: Catalyzes the phosphorylation of pantothenate (Pan), the first step in CoA biosynthesis.
  Evidence for the pathway: by sequence model
Step 4 of 5: Phosphopantetheine adenylyltransferase, gene coaD (LBL_0179), UniProt Q056E9, EC 2.7.7.3
  (R)-4'-phosphopantetheine + ATP + H(+) = 3'-dephospho-CoA + diphosphate [RHEA:19801]
  Cofactors: Mg(2+)
  Location: Cytoplasm
  Function: Reversibly transfers an adenylyl group from ATP to 4'-phosphopantetheine, yielding dephospho-CoA (dPCoA) and pyrophosphate.
  Evidence for the pathway: by sequence model
